MBNL2 protein (gene MBNL2, UniProt A5PKK4, BMDBP01753)

Organism: Bos taurus
Type: enzyme
General function: Involved in nucleic acid binding

Associated metabolites
trans-Aconitic acid; Zinc